# Vemurafenib (JAN/USAN/INN)
KEGG drug D09996
Also called: Zelboraf (TN)

[Properties]
- Formula: C23H18ClF2N3O3S
- Exact mass: 489.0725
- Mol weight: 489.92

[Efficacy]
- Antineoplastic, BRAF kinase inhibitor

[Diseases]
- Melanoma (BRAF mutation positive)
- Erdheim-Chester disease (BRAF mutation positive)

[Targets]
- BRAF* [HSA_VAR:673v1]

[Pathways of the targets]
- MAPK signaling pathway (hsa04010)
- ErbB signaling pathway (hsa04012)
- Pathways in cancer (hsa05200)
- Melanoma (hsa05218)

[Networks]
- Melanoma (nt06268)

[Interactions]
- CYP induction: CYP3A4
- CYP inhibition: CYP1A2, CYP2C9
- Transporter inhibition: ABCB1

[Class]
- Antineoplastic
- DG03159  BRAF inhibitor
- Metabolizing enzyme inhibitor
- DG01634  CYP1A2 inhibitor
- DG01643  CYP2C9 inhibitor
- Metabolizing enzyme inducer
- DG02853  CYP3A/CYP3A4 inducer
- DG01635  CYP3A4 inducer
- Transporter inhibitor
- DG01622  ABCB1 inhibitor

[Classification]
- Anatomical Therapeutic Chemical (ATC) classification > L ANTINEOPLASTIC AND IMMUNOMODULATING AGENTS > L01 ANTINEOPLASTIC AGENTS > L01E PROTEIN KINASE INHIBITORS > L01EC B-Raf serine-threonine kinase (BRAF) inhibitors > L01EC01 Vemurafenib
- USP drug classification > Antineoplastics > Molecular Target Inhibitors > Multitargeted Kinase Inhibitors, BRAF > Vemurafenib
- Therapeutic category of drugs in Japan > 4  Agents affecting cellular function > 42  Antineoplastics > 429  Miscellaneous > 4291  Other Antitumors
- Drug groups > Antineoplastic > DG03159  BRAF inhibitor
- Drug groups > Metabolizing enzyme inhibitor > DG01634  CYP1A2 inhibitor
- Drug groups > Metabolizing enzyme inhibitor > DG01643  CYP2C9 inhibitor
- Drug groups > Metabolizing enzyme inducer > DG02853  CYP3A/CYP3A4 inducer > DG01635  CYP3A4 inducer
- Drug groups > Transporter inhibitor > DG01622  ABCB1 inhibitor
- Drug classes > Antineoplastic > DG03159  BRAF inhibitor
- Target-based classification of drugs > Protein kinases > Serine/threonine kinases > TKL group > BRAF* [HSA_VAR:673v1]
- New drug approvals in the USA [br08319.html] > New molecular entities and new therapeutic biological products
- New drug approvals in Europe [br08329.html] > European public assessment reports (EPAR) authorised medicine
- New drug approvals in Japan [br08318.html] > Drugs with new active ingredients
- New drug approvals in the USA, Europe and Japan [br08328.html] > Approval dates by FDA, EMA and PMDA
- Drug metabolizing enzymes and transporters [br08309.html] > Drug metabolizing enzymes
- Drug metabolizing enzymes and transporters [br08309.html] > Drug transporters
- Pharmacogenomic biomarkers [br08341.html] > Somatic variations in targeted cancer therapies

[Comment]
- Therapeutic category: 4291
- ATC code: L01EC01
- Product: D09996<JP/US>

[Cross-references]
- CAS: 918504-65-1
- PubChem: 135626717
- ChEBI: 63637
- PDB-CCD: 032[PDBj]
- LigandBox: D09996
